Organism: Janthinobacterium sp. (strain Marseille) (Minibacterium massiliensis)

Sub-pathway: pyridoxine 5'-phosphate from D-erythrose 4-phosphate
Step 3 of 5: Phosphoserine aminotransferase, gene serC (mma_2674), UniProt A6T1G7, EC 2.6.1.52
  O-phospho-L-serine + 2-oxoglutarate = 3-phosphooxypyruvate + L-glutamate [RHEA:14329]
  4-(phosphooxy)-L-threonine + 2-oxoglutarate = (R)-3-hydroxy-2-oxo-4-phosphooxybutanoate + L-glutamate [RHEA:16573]
  Cofactors: pyridoxal 5'-phosphate
  Location: Cytoplasm
  Evidence for the pathway: by sequence model
Step 4 of 5: 4-hydroxythreonine-4-phosphate dehydrogenase, gene pdxA (mma_0419), UniProt A6SV12, EC 1.1.1.262
  4-(phosphooxy)-L-threonine + NAD(+) = 3-amino-2-oxopropyl phosphate + CO2 + NADH [RHEA:32275]
  Cofactors: Zn(2+), Mg(2+), Co(2+)
  Location: Cytoplasm
  Function: Catalyzes the NAD(P)-dependent oxidation of 4-(phosphooxy)-L-threonine (HTP) into 2-amino-3-oxo-4-(phosphooxy)butyric acid which spontaneously decarboxylates to form 3-amino-2-oxopropyl phosphate (AHAP).
  Evidence for the pathway: by sequence model

Pathway: pyridoxine 5'-phosphate biosynthesis (cofactor biosynthesis) in Janthinobacterium sp. (strain Marseille) (Minibacterium massiliensis).
